nitric oxide biosynthesis I (plants) (MetaCyc pathway)

2 reactions in ModelSEED biochemistry, ordered through shared intermediates.

1. 2 NADPH + 2 O2 + 2 L-Arginine + 2 H+ => 2 H2O + 2 NADP + 2 L-hydroxyarginine
  RXN-13564.c, rxn37733
2. NADPH + 2 O2 + 2 L-hydroxyarginine => 2 H2O + NADP + H+ + 2 Citrulline + 2 NO
  RXN-13565.c, rxn37734

Classes: Nitric Oxide Biosynthesis; Metabolic Regulator Biosynthesis